Class: enzyme

Ligands:
1. XMD8-92 (inhibitor, inhibition; pKd 6.1; human; PMID 20832753)
2. xiliertinib (inhibitor, inhibition; pIC50 6.6; human; PMID 28881608)

Target: tyrosine kinase non receptor 1
Family: Ack family
Genes: human TNK1; mouse Tnk1; rat Tnk1